SynGO synapse annotation of Itga3
GO-CAM causal activity model. Organism: Mus musculus.
Rationale: Fig.1: "Localisation of integrin-α3 at the AZs of NMJs" - "To determine the localisation of integrin-α3 at the mouse NMJ, we stained longitudinal sections of sternomastoid muscle from embryonic day (E)18.5 mice with antibodies to integrin-α3 and with fluorescently conjugated α-bungarotoxin to mark postsynaptic AChR clusters (Fig. 1). We found a clear localisation of integrin-α3 apposed to the AChR plaque (Fig. 1A). Imaging at high magnification revealed that integrin-α3 was specifically concentrated at AZs, colocalizing with bassoon-positive puncta (Fig. 1B); this was verified using line scans across the synapse to measure fluorescence intensities and spatial distribution of integrin-α3, bassoon and AChRs (Fig. 1E)." - Based on the known transmembrane topology of the protein, the "integral component of ... membrane" term was chosen.. Experimental description: - "4% PFA in PBS was used to fix dissected muscles from E18.5 embryos for 2h, or for cardiac perfusion of 2-month-old mice. "

Annotated activities:
1. activity of Itga3 [PMID 28386022]
   occurs in: presynaptic active zone membrane (part of neuromuscular junction) [PMID 28386022]

Gene products: Itga3